SEC24D: pathway-derived functional interactions
Reactome functional interaction network. Organism: Homo sapiens.

SEC24D acts on and is acted on by [catalysis, same complex, shared input] SAR1B, SEC13, SEC23A, SEC24A, SEC24B, SEC24C, SEC31A.
SEC24D acts on and is inhibited (-) by [catalysis, inhibition, same complex, shared input] B2M, HLA-A, HLA-B, HLA-C, HLA-E, HLA-F, HLA-G, HLA-H.
SEC24D is acted on by [catalysis] ANKRD28, CSNK1D, PPP6C, PPP6R1, PPP6R3.
SEC24D is functionally linked, without direction, to [same complex, same reaction] TRAPPC2B.
SEC24D is functionally linked, without direction, to [same complex, shared input] AREG, CD59, CD74, CNIH1, CNIH2, CNIH3, COL7A1, CTSC, CTSZ, F5, F8, FOLR1, GOLGA2, GORASP1, GOSR2, GRIA1, HLA-DPA1, HLA-DPB1, HLA-DQA1, HLA-DQA2, HLA-DQB1, HLA-DQB2, HLA-DRA, HLA-DRB1, HLA-DRB3, HLA-DRB4, HLA-DRB5, LMAN1, MCFD2, RAB1A, SCAP, SEC16A, SEC16B, SEC22B, SEC23IP, SERPINA1, SREBF1, SREBF2, STX5, TFG, TGFA, TMED10, TMED2, TRAPPC1, TRAPPC10, TRAPPC2L, TRAPPC3, TRAPPC4, TRAPPC5, TRAPPC6A, TRAPPC6B, TRAPPC9, USO1.
SEC24D is functionally linked, without direction, to [shared input] BET1, SCFD1.
SEC24D is inhibited by (-) [inhibition] ATG14, BECN1, PIK3C3, PIK3R4.